MNXR160305: Phosphatidate phosphatase (18:0/16:0)

Reaction: 1,2-Diacyl-sn-glycerol(18:0/16:0) (MNXM1091533) + phosphate (MNXM9) = 1-octadecanoyl-2-hexadecanoyl-sn-glycerol-3-phosphate (MNXM1093545) + H2O (WATER)
Not balanced or not checked.

The same reaction in each source database:
- BiGG PAPA_STC_PALM_c (Phosphatidate phosphatase (18:0/16:0)): Phosphate + 1,2-Diacyl-sn-glycerol(18:0/16:0) = H2O H2O + 1-octadecanoyl-2-hexadecanoyl-sn-glycerol-3-phosphate
